Regulon: HrcA regulon
Organism: Clostridium butyricum 5521
Source: RegPrecise 3
Regulator type: Transcription factor
Regulation mode: repressor
Size: 6 genes in 2 operons
Method: comparative genomics reconstruction; positions are relative to the first gene's start codon
Biological process: Heat shock response
Effector: Heat shock
Regulator family: HrcA
Regulator locus tag: CBY_3533
Regulog: HrcA - Clostridia-1

Regulated operons:
- hrcA-grpE-dnaK-dnaJ. Site: TTAGCACTCGCTGCTAATGAGTGCTAA at -44 (score 7.6). Genes: hrcA (CBY_3533): Heat-inducible transcription repressor HrcA; grpE (CBY_3532): Heat shock protein GrpE; dnaK (CBY_3531): Chaperone protein DnaK; dnaJ (CBY_3530): Chaperone protein DnaJ.
- groES-groEL. Site: TTAGCACTCGATGATGATGAGTGCTAA at -84 (score 7.7). Genes: groES (CBY_3050): Heat shock protein 60 family co-chaperone GroES; groEL (CBY_3051): Heat shock protein 60 family chaperone GroEL.
